Predicted human protein complexes, hu.MAP 2.0, confidence level 2 of 5 (1 is the highest)

Complex 01467: CLEC4M, CD209, HTR1B
Complex 01473: NUP153, KPNA1, NUP50, RNGTT, KIFC1
Complex 01475: GABPB1, GABPB2, GABPA
Complex 01478: MAPRE2, KIF18B, CLASP2, MAPRE1, DST
Complex 01479: MEOX2, MEOX1
Complex 01482: U2SURP, CHERP, RBM17
Complex 01488: SPTAN1, SPTBN1, SPTBN2
Complex 01492: HSP90B1, HSPA5, PDIA6, HYOU1
Complex 01495: SEC24A, SEC24D
Complex 01496: MAPK3, MAPK1
Complex 01498: UCKL1, UPRT
Complex 01502: SLC25A5, PHB1
Complex 01509: RBM28, RRP15, NIFK
Complex 01516: ATF7IP, SETDB1, MCUB
Complex 01520: EEF1A2, PBDC1
Complex 01522: TRIP4, ASCC3, ASCC1, ASCC2
Complex 01525: TMEM130, GIP
Complex 01526: PPP2R3B, TBCCD1
Complex 01529: MRPS18B, MRPS18C, MRPS21, MRPS17, MRPS11, MRPS26, MRPS27, MRPS16, MRPS35, MRPS23, MRPS34, MRPS24, MRPS15, MRPS28, MRPS10, MRPS31, MRPS14, MRPS22, MRPS33, MRPS25, MRPS9, MRPS7, MRPS2, MRPS6, MRPS5, PTCD3, DAP3
Complex 01535: ARL13B, GADL1
Complex 01537: MGAT5B, ABHD18
Complex 01538: ITGB1BP1, KRIT1
Complex 01539: CDK12, CDK13
Complex 01544: STEAP1B, STEAP1
Complex 01548: RPL36A, ZNF512, RPL6
Complex 01552: AKR1C2, AKR1C1
Complex 01554: NFIB, NFIX, NFIA
Complex 01565: PLEKHJ1, INPP5B, PHETA2
Complex 01576: OSTF1, RP2
Complex 01580: HKDC1, HK3
Complex 01582: ANKRD17, MAGEA1, ANKHD1, MAGEB3
Complex 01587: KHDRBS1, STRBP, ILF3, ILF2, ZFR
Complex 01601: DLGAP5, TUBB3
Complex 01602: EXOC6B, EXOC5, EXOC7, EXOC8, EXOC4, EXOC6
Complex 01622: RAVER1, SCGN
Complex 01635: SLC30A3, THBS3, THBS4
Complex 01637: CHMP4B, CHMP4A, CHMP5, VTA1
Complex 01638: DNTTIP1, MIDEAS
Complex 01645: RAB27A, RPH3A
Complex 01646: GORAB, IPMK, LMO2